L-tryptophan biosynthesis in Synechococcus sp. (strain WH7803)

Class: Amino-acid biosynthesis

Sub-pathway: L-tryptophan from chorismate
Step 2 of 5: Anthranilate phosphoribosyltransferase, gene trpD (SynWH7803_1060), UniProt A5GKM1, EC 2.4.2.18
  N-(5-phospho-beta-D-ribosyl)anthranilate + diphosphate = 5-phospho-alpha-D-ribose 1-diphosphate + anthranilate [RHEA:11768]
  Cofactors: Mg(2+)
  Function: Catalyzes the transfer of the phosphoribosyl group of 5-phosphorylribose-1-pyrophosphate (PRPP) to anthranilate to yield N-(5'-phosphoribosyl)-anthranilate (PRA).
  Evidence for the pathway: by sequence model
Step 4 of 5: Indole-3-glycerol phosphate synthase, gene trpC (SynWH7803_1743), UniProt A5GMK4, EC 4.1.1.48
  1-(2-carboxyphenylamino)-1-deoxy-D-ribulose 5-phosphate + H(+) = (1S,2R)-1-C-(indol-3-yl)glycerol 3-phosphate + CO2 + H2O [RHEA:23476]
  Evidence for the pathway: by sequence model
Step 5 of 5: Tryptophan synthase beta chain, gene trpB (SynWH7803_2299), UniProt A5GP60, EC 4.2.1.20
  (1S,2R)-1-C-(indol-3-yl)glycerol 3-phosphate + L-serine = D-glyceraldehyde 3-phosphate + L-tryptophan + H2O [RHEA:10532]
  Cofactors: pyridoxal 5'-phosphate
  Function: The beta subunit is responsible for the synthesis of L-tryptophan from indole and L-serine.
  Evidence for the pathway: by sequence model
